Dithionitrobenzoic Acid
organism not stated, Comparative Toxicogenomics Database, MeSH D004228

Interactions in context:
- Auranofin inhibits the reaction [TXNRD1 protein results in increased reduction of Dithionitrobenzoic Acid] (PMID 20457604)
